# scyllo-inositol 2-dehydrogenase (NADP+)
KEGG ortholog K22230
Symbol: iolU
EC: 1.1.1.-

[Reactions catalysed]
scyllo-Inositol + NADP+ <=> 2,4,6/3,5-Pentahydroxycyclohexanone + NADPH + H+ (R09954)

[Pathways]
Inositol phosphate metabolism (map00562)
Metabolic pathways (map01100)
Microbial metabolism in diverse environments (map01120)

[Genes in model organisms]
Bacillus subtilis subsp. subtilis 168: yulF

[Cross-references]
COG: COG0673
GO: 0102497

[References]
Kang DM et al. Bacillus subtilis iolU encodes an additional NADP+-dependent scyllo-inositol dehydrogenase. Biosci Biotechnol Biochem 81:1026-1032 (2017) PMID:28043209
